EC 2.4.1.144: beta-1,4-mannosyl-glycoprotein 4-beta-N-acetylglucosaminyltransferase (BRENDA) (part 1 of 4)
Reaction: UDP-N-acetyl-D-glucosamine + beta-D-mannosyl-R = UDP + 4-(N-acetyl-beta-D-glucosaminyl)-beta-D-mannosyl-R
Class: Transferases > Glycosyltransferases > Hexosyltransferases
Synonyms: (GnT)-III, acetylglucosaminyltransferase, uridine diphosphoacetylglucosamine-glycopeptide beta4-, III, beta(1,4)-N-acetylglucosaminyltransferase III, beta-1,4-mannosyl-glycoprotein beta-1,4-N-acetylglucosaminyltransferase, beta-1,4-N-acetylglucosaminyltransferase III, beta-D-mannoside beta-1,4-N-acetylglucosaminyltransferase, beta1,4-N-acetylglucosaminyltransferase III, GlcNAc-transferase-III, GlcNAcTase-III, GnT-III, GnTIII, Golgi beta-1,4-mannosyl-glycoprotein 4-beta-N-acetylglucosaminyltransferase III, MGAT3, N-acetyl-glucosaminyltransferase III, N-acetylglucosaminyltransferase III, N-acetylglucosaminyltransferase-III, N-glycosyl-oligosaccharide-glycoprotein N-acetylglucosaminyltransferase III, uridine diphosphate (UDP)-N-acetylglucosamin/beta-D-mannoside beta-1,4-N-acetylglucosaminyltransferase III, uridine diphosphoacetylglucosamine-glycopeptide beta4-acetylglucosaminyltransferase III
KEGG pathways: N-Glycan biosynthesis
MetaCyc pathways: complex N-linked glycan biosynthesis (vertebrates)

Schachter, H.; Brockhausen, I.; Hull, E. High-performance liquid chromatography assays for N-acetylglucosaminyltransferases involved in N- and O-glycan synthesis (1989), Methods Enzymol., 179, 351-397.
Organisms: Cricetulus griseus, Homo sapiens, Rattus norvegicus, Gallus gallus
Protein: hen, White Leghorn [Gallus gallus]
Natural substrates and products: UDP-N-acetyl-D-glucosamine + (N-acetyl-beta-D-glucosaminyl-1,2-alpha-D-mannosyl-1,3)-(N-acetyl-beta-D-glucosaminyl-1,2-alpha-D-mannosyl-1,6)-beta-D-mannosyl-1,4-N-acetyl-beta-D-glucosaminyl-R -> UDP + N-acetyl-beta-D-glucosaminyl-1,2-alpha-D-mannosyl-1,3-(N-acetyl-beta-D-glucosaminyl-1,2-alpha-D-mannosyl-1,6)-(N-acetyl-beta-D-glucosaminyl-1,4)-beta-D-mannosyl-1,4-N-acetyl-beta-D-glucosaminyl-R (R represents the remainder of the N-oligosaccharide core (+/-fucose), essential for biosynthesis of complex N-linked oligosaccharides) [Gallus gallus, Cricetulus griseus, Homo sapiens, Rattus norvegicus]
Substrates and products: UDP-N-acetyl-D-glucosamine + (N-acetyl-beta-D-glucosaminyl-1,2-alpha-D-mannosyl-1,3)-(N-acetyl-beta-D-glucosaminyl-1,2-alpha-D-mannosyl-1,6)-beta-D-mannosyl-1,4-N-acetyl-beta-D-glucosaminyl-R -> UDP + N-acetyl-beta-D-glucosaminyl-1,2-alpha-D-mannosyl-1,3-(N-acetyl-beta-D-glucosaminyl-1,2-alpha-D-mannosyl-1,6)-(N-acetyl-beta-D-glucosaminyl-1,4)-beta-D-mannosyl-1,4-N-acetyl-beta-D-glucosaminyl-R (substrate specificity; product: incorporates a N-acetylglucosamine residue in beta-1,4-linkage to beta-linked mannosyl, i.e. bisecting N-acetylglucosamine) [Gallus gallus, Homo sapiens, Rattus norvegicus]; UDP-N-acetyl-D-glucosamine + (N-acetyl-beta-D-glucosaminyl-1,2-alpha-D-mannosyl-1,3)-(N-acetyl-beta-D-glucosaminyl-1,2-alpha-D-mannosyl-1,6)-beta-D-mannosyl-1,4-N-acetyl-beta-D-glucosaminyl-R -> UDP + N-acetyl-beta-D-glucosaminyl-1,2-alpha-D-mannosyl-1,3-(N-acetyl-beta-D-glucosaminyl-1,2-alpha-D-mannosyl-1,6)-(N-acetyl-beta-D-glucosaminyl-1,4)-beta-D-mannosyl-1,4-N-acetyl-beta-D-glucosaminyl-R (beta1,4-galactosylation of N-acetylglucosaminyl-1,2-alpha-mannosyl-1,3-beta-mannosyl moiety prevents transferase III action; product: incorporates a N-acetylglucosamine residue in beta-1,4-linkage to beta-linked mannosyl, i.e. bisecting N-acetylglucosamine) [Cricetulus griseus, Homo sapiens, Rattus norvegicus]; UDP-N-acetyl-D-glucosamine + (N-acetyl-beta-D-glucosaminyl-1,2-alpha-D-mannosyl-1,3)-(N-acetyl-beta-D-glucosaminyl-1,2-alpha-D-mannosyl-1,6)-beta-D-mannosyl-1,4-N-acetyl-beta-D-glucosaminyl-R -> UDP + N-acetyl-beta-D-glucosaminyl-1,2-alpha-D-mannosyl-1,3-(N-acetyl-beta-D-glucosaminyl-1,2-alpha-D-mannosyl-1,6)-(N-acetyl-beta-D-glucosaminyl-1,4)-beta-D-mannosyl-1,4-N-acetyl-beta-D-glucosaminyl-R (R represents the remainder of the N-oligosaccharide core, (+/-)-fucose, favourite substrate; product: incorporates a N-acetylglucosamine residue in beta-1,4-linkage to beta-linked mannosyl, i.e. bisecting N-acetylglucosamine) [Cricetulus griseus, Homo sapiens, Rattus norvegicus]
Metals and ions: Mn2+ [Homo sapiens]; Mn2+ (broad optimum at 12 mM) [Gallus gallus, Rattus norvegicus]
Activators (+): Triton X-100 [Homo sapiens, Rattus norvegicus]; Triton X-100 (activation, about 8fold at 0.13-1.3% v/v) [Gallus gallus]
KM: 0.23 mM for (N-acetyl-beta-D-glucosaminyl-1,2-alpha-D-mannosyl-1,3)-(N-acetyl-beta-D-glucosaminyl-1,2-alpha-D-mannosyl-1,6)-beta-D-mannosyl-1,4-N-acetyl-beta-D-glucosaminyl-R [Gallus gallus]; 1.1 mM for UDP-N-acetyl-D-glucosamine [Gallus gallus]
Localisation: membrane [Gallus gallus, Cricetulus griseus, Homo sapiens, Rattus norvegicus]; microsome [Gallus gallus]
Source tissue: CHO cell (LEC10 ovary cell line) [Cricetulus griseus]; CHO cell (ricin resistant mutant) [Cricetulus griseus]; hepatoma cell [Homo sapiens, Rattus norvegicus]; liver [Homo sapiens, Rattus norvegicus]; liver (preneoplastic hepatic nodules) [Gallus gallus]; lymphoid cell line [Homo sapiens]; myeloid cell line [Homo sapiens]; oviduct [Gallus gallus]
pH optimum: 6-7 [Gallus gallus]
Storage: -20°C, chicken oviduct microsomal preparation, several months in detergent-free buffer [Gallus gallus]

Taniguchi, N.; Nishikawa, A.; Fujii, S.; Gu, J. Glycosyltransferase assays using pyridylaminated acceptors: N-acetylglucosaminyltransferase III, IV, and V (1989), Methods Enzymol., 179, 397-408.
Organisms: Rattus norvegicus
Substrates and products: UDP-N-acetyl-D-glucosamine + (N-acetyl-beta-D-glucosaminyl-1,2-alpha-D-mannosyl-1,3)-(N-acetyl-beta-D-glucosaminyl-1,2-alpha-D-mannosyl-1,6)-beta-D-mannosyl-1,4-N-acetyl-beta-D-glucosaminyl-R -> UDP + N-acetyl-beta-D-glucosaminyl-1,2-alpha-D-mannosyl-1,3-(N-acetyl-beta-D-glucosaminyl-1,2-alpha-D-mannosyl-1,6)-(N-acetyl-beta-D-glucosaminyl-1,4)-beta-D-mannosyl-1,4-N-acetyl-beta-D-glucosaminyl-R (pyridylaminated biantennary sugar chain); UDP-N-acetyl-D-glucosamine + pyridylaminated acceptor substrate -> ?
Metals and ions: Mn2+ (broad optimum at 12 mM)
KM: 0.19 mM for pyridylaminated acceptor substrate; 3.1 mM for UDP-N-acetyl-D-glucosamine (+ pyridylaminated acceptor substrate)
Source tissue: brain; hepatoma cell; kidney; liver; tissue distribution; serum
pH optimum: 6.3

Narasimhan, S. Control of glycoprotein synthesis. UDP-GlcNAc:glycopeptide beta 4-N-acetylglucosaminyltransferase III, an enzyme in hen oviduct which adds GlcNAc in beta 1-4 linkage to the beta-linked mannose of the trimannosyl core of N-glycosyl oligosaccharides (1982), J. Biol. Chem., 257, 10235-10242.
Organisms: Gallus gallus
Protein: hen, White Leghorn
Natural substrates and products: UDP-N-acetyl-D-glucosamine + (N-acetyl-beta-D-glucosaminyl-1,2-alpha-D-mannosyl-1,3)-(N-acetyl-beta-D-glucosaminyl-1,2-alpha-D-mannosyl-1,6)-beta-D-mannosyl-1,4-N-acetyl-beta-D-glucosaminyl-R -> UDP + N-acetyl-beta-D-glucosaminyl-1,2-alpha-D-mannosyl-1,3-(N-acetyl-beta-D-glucosaminyl-1,2-alpha-D-mannosyl-1,6)-(N-acetyl-beta-D-glucosaminyl-1,4)-beta-D-mannosyl-1,4-N-acetyl-beta-D-glucosaminyl-R (R represents the remainder of the N-oligosaccharide core (+/-fucose), essential for biosynthesis of complex N-linked oligosaccharides)
Substrates and products: UDP-N-acetyl-D-glucosamine + (N-acetyl-beta-D-glucosaminyl-1,2-alpha-D-mannosyl-1,3)-(N-acetyl-beta-D-glucosaminyl-1,2-alpha-D-mannosyl-1,6)-beta-D-mannosyl-1,4-N-acetyl-beta-D-glucosaminyl-R => UDP + N-acetyl-beta-D-glucosaminyl-1,2-alpha-D-mannosyl-1,3-(N-acetyl-beta-D-glucosaminyl-1,2-alpha-D-mannosyl-1,6)-(N-acetyl-beta-D-glucosaminyl-1,4)-beta-D-mannosyl-1,4-N-acetyl-beta-D-glucosaminyl-R (product: incorporates a N-acetylglucosamine residue in beta-1,4-linkage to beta-linked mannosyl, i.e. bisecting N-acetylglucosamine); UDP-N-acetyl-D-glucosamine + GlcNAc-beta-1,2-Man-alpha-1,6-(GlcNAc-beta-1,2-Man-alpha-1,3)-Man-beta-1,4-GlcNAc-beta-1,4-(Fuc-alpha-1,6)-GlcNAc-Asn => UDP + GlcNAc-beta-1,2-Man-alpha-1,6-(GlcNAc-beta-1,2-Man-alpha-1,3)(GlcNAc-beta-1,4)-Man-beta-1,4-GlcNAc-beta-1,4-(Fuc-alpha-1,6)-GlcNAc-Asn (product: incorporates a N-acetylglucosamine residue in beta-1,4-linkage to beta-linked mannosyl, i.e. bisecting N-acetylglucosamine, both terminal beta-1,2-linked N-acetylglucosamine residues required for maximum activity, removal of one or both of them reduces activity by 85 or 93%, respectively)
Metals and ions: Mn2+ (broad optimum at 12 mM)
Activators (+): Triton X-100 (activation, about 8fold at 0.13-1.3% v/v)
KM: 0.23 mM for (N-acetyl-beta-D-glucosaminyl-1,2-alpha-D-mannosyl-1,3)-(N-acetyl-beta-D-glucosaminyl-1,2-alpha-D-mannosyl-1,6)-beta-D-mannosyl-1,4-N-acetyl-beta-D-glucosaminyl-R; 1.1 mM for UDP-N-acetyl-D-glucosamine
Specific activity: 0.000083 µmol/min/mg
Localisation: membrane; microsome
Source tissue: oviduct
pH optimum: 7

Nishikawa, A.; Ihara, Y.; Hatakeyama, M.; Kangawa, K.; Taniguchi, N. Purification, cDNA cloning, and expression of UDP-N-acetylglucosamine: beta-D-mannoside beta-1,4N-acetylglucosaminyltransferase III from rat kidney (1992), J. Biol. Chem., 267, 18199-18204.
Organisms: Cricetulus griseus, Homo sapiens, Rattus norvegicus
Protein: Mgat3 (Q02527) (male Donryu) [Rattus norvegicus]
Substrates and products: UDP-N-acetyl-D-glucosamine + (N-acetyl-beta-D-glucosaminyl-1,2-alpha-D-mannosyl-1,3)-(N-acetyl-beta-D-glucosaminyl-1,2-alpha-D-mannosyl-1,6)-beta-D-mannosyl-1,4-N-acetyl-beta-D-glucosaminyl-R -> UDP + N-acetyl-beta-D-glucosaminyl-1,2-alpha-D-mannosyl-1,3-(N-acetyl-beta-D-glucosaminyl-1,2-alpha-D-mannosyl-1,6)-(N-acetyl-beta-D-glucosaminyl-1,4)-beta-D-mannosyl-1,4-N-acetyl-beta-D-glucosaminyl-R (product: incorporates a N-acetylglucosamine residue in beta-1,4-linkage to beta-linked mannosyl, i.e. bisecting N-acetylglucosamine) [Cricetulus griseus]; UDP-N-acetyl-D-glucosamine + (N-acetyl-beta-D-glucosaminyl-1,2-alpha-D-mannosyl-1,3)-(N-acetyl-beta-D-glucosaminyl-1,2-alpha-D-mannosyl-1,6)-beta-D-mannosyl-1,4-N-acetyl-beta-D-glucosaminyl-R => UDP + N-acetyl-beta-D-glucosaminyl-1,2-alpha-D-mannosyl-1,3-(N-acetyl-beta-D-glucosaminyl-1,2-alpha-D-mannosyl-1,6)-(N-acetyl-beta-D-glucosaminyl-1,4)-beta-D-mannosyl-1,4-N-acetyl-beta-D-glucosaminyl-R (product: incorporates a N-acetylglucosamine residue in beta-1,4-linkage to beta-linked mannosyl, i.e. bisecting N-acetylglucosamine) [Homo sapiens, Rattus norvegicus]
Activators (+): Triton X-100 [Homo sapiens]; Triton X-100 (activation, about 8fold at 0.13-1.3% v/v) [Rattus norvegicus]
Specific activity: 0.0000009 µmol/min/mg (recombinant enzyme in HeLa cells) [Rattus norvegicus]; 0.00006 µmol/min/mg (recombinant enzyme in COS-1 cells) [Rattus norvegicus]; 5.52 µmol/min/mg (purified enzyme) [Rattus norvegicus]
Localisation: membrane [Cricetulus griseus, Homo sapiens, Rattus norvegicus]
Source tissue: CHO cell [Cricetulus griseus]; HeLa cell [Homo sapiens]; kidney [Homo sapiens, Rattus norvegicus]
Post-translational modification: glycoprotein (enzyme binds to concanavalin A) [Rattus norvegicus]; glycoprotein (enzyme contains 3 putative N-glycosylation sites) [Rattus norvegicus]
Subunits: x * 62000 + x * 52000, SDS-PAGE [Rattus norvegicus]
Molecular weight: amino acid and DNA sequence [Rattus norvegicus]; type II transmembrane protein [Rattus norvegicus]; 52000 Da (x * 62000 + x * 52000, SDS-PAGE) [Rattus norvegicus]; 62000 Da (x * 62000 + x * 52000, SDS-PAGE) [Rattus norvegicus]
Cloning: cloning from genetic library, DNA sequence determination, functional overexpression in COS-1 or HeLa-cells, transient transfection [Rattus norvegicus]
Purification: primary structure [Rattus norvegicus]
Names used: GnT-III [Homo sapiens, Rattus norvegicus]

Miyoshi, E.; Nishikawa, A.; Ihara, Y.; Hayashi, N.; Fusamoto, H.; Kamada, T.; Taniguchi, N. Selective suppression of N-acetylglucosaminyltransferase III activity in a human hepatoblastoma cell line transfected with hepatitis B virus (1994), Cancer Res., 54, 1854-1858.
Organisms: Homo sapiens
Natural substrates and products: UDP-N-acetyl-D-glucosamine + (N-acetyl-beta-D-glucosaminyl-1,2-alpha-D-mannosyl-1,3)-(N-acetyl-beta-D-glucosaminyl-1,2-alpha-D-mannosyl-1,6)-beta-D-mannosyl-1,4-N-acetyl-beta-D-glucosaminyl-R -> UDP + N-acetyl-beta-D-glucosaminyl-1,2-alpha-D-mannosyl-1,3-(N-acetyl-beta-D-glucosaminyl-1,2-alpha-D-mannosyl-1,6)-(N-acetyl-beta-D-glucosaminyl-1,4)-beta-D-mannosyl-1,4-N-acetyl-beta-D-glucosaminyl-R
Substrates and products: UDP-N-acetyl-D-glucosamine + (N-acetyl-beta-D-glucosaminyl-1,2-alpha-D-mannosyl-1,3)-(N-acetyl-beta-D-glucosaminyl-1,2-alpha-D-mannosyl-1,6)-beta-D-mannosyl-1,4-N-acetyl-beta-D-glucosaminyl-R => UDP + N-acetyl-beta-D-glucosaminyl-1,2-alpha-D-mannosyl-1,3-(N-acetyl-beta-D-glucosaminyl-1,2-alpha-D-mannosyl-1,6)-(N-acetyl-beta-D-glucosaminyl-1,4)-beta-D-mannosyl-1,4-N-acetyl-beta-D-glucosaminyl-R (product: incorporates a N-acetylglucosamine residue in beta-1,4-linkage to beta-linked mannosyl, i.e. bisecting N-acetylglucosamine)
Activators (+): interferon-alpha-2a leads to an increase in enzyme activity in hepatitis B virus infected cells due to reduction of virus expression
Inhibitors (-): hepatitis B virus (selective suppression of enzyme activity on transcription level in transfected cells, e.g. cell line Hb611)
Specific activity: 0.0000001 µmol/min/mg (HB611 cells); 0.0000004 µmol/min/mg (HB611 cells treated with interferon-alpha-2a); 0.0000021 µmol/min/mg (Huh6 cells treated with interferon-alpha-2a); 0.0000023 µmol/min/mg (Huh6 cells)
Source tissue: HB611 cell (hepatoblastoma cell line, derived from Huh6 by transfection of 3 copies of hepatitis B virus genome, decreased transcription level); HuH-6 cell (hepatoblastoma cell line)
Names used: GnT-III

Yoshimura, M.; Nishikawa, A.; Ihara, Y.; Nishiura, T.; Nakao, H.; Kanayama, Y.; Matuzawa, Y.; Taniguchi, N. High expression of UDP-N-acetylglucosamine:beta-D mannoside beta-1,4-N-acetylglucosaminyltransferase III (GnT-III) in chronic myelogenous leukemia in blast crisis (1995), Int. J. Cancer, 60, 443-449.
Organisms: Homo sapiens
Protein: single copy gene, no isoforms
Substrates and products: UDP-N-acetyl-D-glucosamine + (N-acetyl-beta-D-glucosaminyl-1,2-alpha-D-mannosyl-1,3)-(N-acetyl-beta-D-glucosaminyl-1,2-alpha-D-mannosyl-1,6)-beta-D-mannosyl-1,4-N-acetyl-beta-D-glucosaminyl-N-acetyl-D-glucosaminyl-2-aminopyridine => UDP + N-acetyl-beta-D-glucosaminyl-1,2-alpha-D-mannosyl-1,3-(N-acetyl-beta-D-glucosaminyl-1,2-alpha-D-mannosyl-1,6)-(N-acetyl-beta-D-glucosaminyl-1,4)-beta-D-mannosyl-1,4-N-acetyl-beta-D-glucosaminyl-N-acetyl-D-glucosaminyl-2-aminopyridine; UDP-N-acetyl-D-glucosamine + (N-acetyl-beta-D-glucosaminyl-1,2-alpha-D-mannosyl-1,3)-(N-acetyl-beta-D-glucosaminyl-1,2-alpha-D-mannosyl-1,6)-beta-D-mannosyl-1,4-N-acetyl-beta-D-glucosaminyl-R => UDP + N-acetyl-beta-D-glucosaminyl-1,2-alpha-D-mannosyl-1,3-(N-acetyl-beta-D-glucosaminyl-1,2-alpha-D-mannosyl-1,6)-(N-acetyl-beta-D-glucosaminyl-1,4)-beta-D-mannosyl-1,4-N-acetyl-beta-D-glucosaminyl-R
Metals and ions: Mn2+
Activators (+): Triton X-100
Specific activity: transcript amount is not correlated to enzyme activity; activity and expression level in various leukemic cells
Source tissue: bone marrow; chronic myeloid leukemia cell (chronic myelogenous leukemia granulocyte cell lines, e.g. clone KU812 and subclone KU812F); leukemia cell (from patients with chronic lymphocytic leukemia CLL or acute lymphoblastic leukemia ALL); myeloma cell (multiple myeloma); peripheral blood
pH optimum: 6.3 (assay at)
Temperature optimum: 37 °C (assay at)
Names used: GnT-III

Nagai, K.; Ihara, Y.; Wada, Y.; Taniguchi, N. N-Glycosylation is requisite for the enzyme activity and Golgi retention of N-acetylglucosaminyltransferase III (1997), Glycobiology, 7, 769-776.
Organisms: Rattus norvegicus
Substrates and products: UDP-N-acetyl-D-glucosamine + (N-acetyl-beta-D-glucosaminyl-1,2-alpha-D-mannosyl-1,3)-(N-acetyl-beta-D-glucosaminyl-1,2-alpha-D-mannosyl-1,6)-beta-D-mannosyl-1,4-N-acetyl-beta-D-glucosaminyl-R -> UDP + N-acetyl-beta-D-glucosaminyl-1,2-alpha-D-mannosyl-1,3-(N-acetyl-beta-D-glucosaminyl-1,2-alpha-D-mannosyl-1,6)-(N-acetyl-beta-D-glucosaminyl-1,4)-beta-D-mannosyl-1,4-N-acetyl-beta-D-glucosaminyl-R; UDP-N-acetyl-D-glucosamine + GlcNAc-beta-1,2-Man-alpha-1,6-(GlcNAc-beta-1,2-Man-alpha-1,3)-Man-beta-1,4-GlcNAc-beta-1,4-GlcNAc-2-aminopyridine -> UDP + GlcNAc-beta-1,2-Man-alpha-1,6-(GlcNAc-beta-1,2-Man-alpha-1,3)(GlcNAc-beta-1,4)-Man-beta-1,4-GlcNAc-beta-1,4-GlcNAc-2-aminopyridine
Inhibitors (-): castanospermine (activity is not affected, but the enzyme is not localized in the Golgi apparatus); tunicamycin (completely abolishes the enzyme activity due to deglycosylation of the enzyme, not localized in the Golgi apparatus)
Localisation: endoplasmic reticulum (tunicamycin-treated and castanospermine-treated enzyme, not native enzyme); Golgi apparatus (deglycosylated mutants are not localized in the Golgi apparatus); Golgi apparatus (wild-type)
Post-translational modification: glycoprotein (requires core glycosylation but not glucose trimming); glycoprotein (3 N-glycosylation sites: Asn243, Asn261, Asn399, essential for activity, tunicamycin-treated enzyme, which is not glycosylated, shows no activity)
Variants: N243Q (site-directed mutagenesis of 1 N-glycosylation site, 40-50% activity compared to the wild-type, slightly increased Km-value for the donor substrate); N243Q/N261Q (site-directed mutagenesis of 2 N-glycosylation sites, 10% activity compared to the wild-type); N243Q/N261Q/N399Q (site-directed mutagenesis of all N-glycosylation sites, no remaining activity); N243Q/N399Q (site-directed mutagenesis of 2 N-glycosylation sites, highly reduced activity); N261Q (site-directed mutagenesis of 1 N-glycosylation site, 40-50% activity compared to the wild-type, slightly increased Km-value for the donor substrate); N261Q/N399Q (site-directed mutagenesis of 2 N-glycosylation sites, highly reduced activity); N399Q (site-directed mutagenesis of 1 N-glycosylation site, 70-80% activity compared to the wild-type)
Subunits: x * 68100, wild-type enzyme, SDS-PAGE
Molecular weight: 68100 Da (x * 68100, wild-type enzyme, SDS-PAGE)
Temperature optimum: 37 °C (assay at)
Cloning: expression of wild-type and mutants in COS-1 cells
Names used: GnT-III

Taniguchi, N.; Yoshimura, M.; Miyoshi, E.; Ihara, Y.; Nishikawa, A.; Kang, R.; Ikeda, Y. Gene expression and regulation of N-acetylglucosaminyltransferases III and V in cancer tissues (1998), Adv. Enzyme Regul., 38, 223-232.
Organisms: Homo sapiens, no activity in Mus musculus
Protein: lung melanoma cell line B16-hm [no activity in Mus musculus]
Substrates and products: UDP-N-acetyl-D-glucosamine + (N-acetyl-beta-D-glucosaminyl-1,2-alpha-D-mannosyl-1,3)-(N-acetyl-beta-D-glucosaminyl-1,2-alpha-D-mannosyl-1,6)-beta-D-mannosyl-1,4-N-acetyl-beta-D-glucosaminyl-R -> UDP + N-acetyl-beta-D-glucosaminyl-1,2-alpha-D-mannosyl-1,3-(N-acetyl-beta-D-glucosaminyl-1,2-alpha-D-mannosyl-1,6)-(N-acetyl-beta-D-glucosaminyl-1,4)-beta-D-mannosyl-1,4-N-acetyl-beta-D-glucosaminyl-R (product: incorporates a N-acetylglucosamine residue in beta-1,4-linkage to beta-linked mannosyl, i.e. bisecting N-acetylglucosamine) [Homo sapiens]
Inhibitors (-): EDTA [Homo sapiens]; transgenic expression of the enzyme in hepatitis B virus infected cells suppress the virus expression, cell line HB611 [Homo sapiens]
Specific activity: 0.0000001 µmol/min/mg (HB611 cells) [Homo sapiens]; 0.0000023 µmol/min/mg (Huh6 cells) [Homo sapiens]
Source tissue: HB611 cell (hepatoblastoma cell line, derived from Huh6 by transfection of 3 copies of hepatitis B virus genome, decreased transcription level) [Homo sapiens]; HuH-6 cell (hepatoblastoma cell line) [Homo sapiens]
Cloning: overexpression in murine lung melanoma cell line B16-hm, leading to suppression of the formation of beta-1,6-tri- and tetraantennary N-linked oligosaccharides by inhibiting the responsible enzymes, e.g. N-acetylglucosamine transferase V, EC 2.4.1.155, decrease of the metastatic potential of B16-hm melanoma in vivo, changed phenotype [Homo sapiens]
Names used: GnT-III [Homo sapiens]

Rudd, P.M.; Endo, T.; Colominas, C.; Groth, D.; Wheeler, S.F.; Harvey, D.J.; Wormald, M.R.; Serban, H.; Prusiner, S.B.; Kobata, A.; Dwek, R.A. Glycosylation differences between the normal and pathogenic prion protein isoforms (1999), Proc. Natl. Acad. Sci. USA, 96, 13044-13049.
Organisms: Mesocricetus auratus
Protein: forming normal prion protein PrPC and pathogenic prion protein PrPSc
Natural substrates and products: in brain cells with down-regulated enzyme activity, normal prion proteins PrPC get conversed to pathogenic prion protein PrPSc due to a lower amount of glycans with bisecting N-acetylglucosamine residues
Substrates and products: UDP-N-acetyl-D-glucosamine + (N-acetyl-beta-D-glucosaminyl-1,2-alpha-D-mannosyl-1,3)-(N-acetyl-beta-D-glucosaminyl-1,2-alpha-D-mannosyl-1,6)-beta-D-mannosyl-1,4-N-acetyl-beta-D-glucosaminyl-R -> UDP + N-acetyl-beta-D-glucosaminyl-1,2-alpha-D-mannosyl-1,3-(N-acetyl-beta-D-glucosaminyl-1,2-alpha-D-mannosyl-1,6)-(N-acetyl-beta-D-glucosaminyl-1,4)-beta-D-mannosyl-1,4-N-acetyl-beta-D-glucosaminyl-R (product: incorporates a N-acetylglucosamine residue in beta-1,4-linkage to beta-linked mannosyl, i.e. bisecting N-acetylglucosamine)
Source tissue: brain (cells forming normal prion protein PrPC with normal enzyme activity, and pathogenic prion protein PrPSc with reduced enzyme activity)
Names used: GnTIII

Shibukawa, Y.; Takahashi, M.; Laffont, I.; Honke, K.; Taniguchi, N. Down-regulation of hydrogen peroxide-induced PKCdelta activation in N-acetylglucosaminyltransferase III-transfected HeLaS3 cells (2003), J. Biol. Chem., 278, 3197-3203.
Organisms: Homo sapiens
Natural substrates and products: key enzyme that inhibits the extension of N-glycans by introducing a bisecting N-acetylglucosamine residue, modification of N-glycans by the enzyme affects a number of intracellular signalling pathways
Cloning: overexpression in HeLa cells, leading to suppression of H2O2-induced activation of PKCdelta-JNK1 signalling pathway resulting in inhibition of apoptosis
Names used: GnT-III

Taniguchi, N.; Miyoshi, E.; Ko, J.H.; Ikeda, Y.; Ihara, Y. Implication of N-acetylglucosaminyltransferases III and V in cancer: gene regulation and signaling mechanism (1999), Biochim. Biophys. Acta, 1455, 287-300.
Organisms: Gallus gallus, Homo sapiens, Mus musculus, Rattus norvegicus
Protein: Mgat3 (Q02527) [Rattus norvegicus]
Natural substrates and products: the biantennary structure of a core mannose is twisted in presence of bisecting GlcNAc, probably responsible for the substrate inaccessibility to N-acetylglucosamine transferase V to form the beta-1,6 structure [Homo sapiens]; key enzyme that inhibits the extension of N-glycans by introducing a bisecting N-acetylglucosamine residue, modification of N-glycans by the enzyme affects a number of intracellular signalling pathways [Homo sapiens]; UDP-N-acetyl-D-glucosamine + (N-acetyl-beta-D-glucosaminyl-1,2-alpha-D-mannosyl-1,3)-(N-acetyl-beta-D-glucosaminyl-1,2-alpha-D-mannosyl-1,6)-beta-D-mannosyl-1,4-N-acetyl-beta-D-glucosaminyl-R -> UDP + N-acetyl-beta-D-glucosaminyl-1,2-alpha-D-mannosyl-1,3-(N-acetyl-beta-D-glucosaminyl-1,2-alpha-D-mannosyl-1,6)-(N-acetyl-beta-D-glucosaminyl-1,4)-beta-D-mannosyl-1,4-N-acetyl-beta-D-glucosaminyl-R (key enzyme in the biosynthesis of N-glycans since it inhibits the other involved glycosyltransferases by adding the GlcNAc-residue in an beta-1,4- linkage) [Mus musculus, Homo sapiens, Rattus norvegicus]; UDP-N-acetyl-D-glucosamine + (N-acetyl-beta-D-glucosaminyl-1,2-alpha-D-mannosyl-1,3)-(N-acetyl-beta-D-glucosaminyl-1,2-alpha-D-mannosyl-1,6)-beta-D-mannosyl-1,4-N-acetyl-beta-D-glucosaminyl-R -> UDP + N-acetyl-beta-D-glucosaminyl-1,2-alpha-D-mannosyl-1,3-(N-acetyl-beta-D-glucosaminyl-1,2-alpha-D-mannosyl-1,6)-(N-acetyl-beta-D-glucosaminyl-1,4)-beta-D-mannosyl-1,4-N-acetyl-beta-D-glucosaminyl-R (enzyme plays an important role in the progression of preneoplastic foci to primary hepatoma) [Mus musculus]; UDP-N-acetyl-D-glucosamine + (N-acetyl-beta-D-glucosaminyl-1,2-alpha-D-mannosyl-1,3)-(N-acetyl-beta-D-glucosaminyl-1,2-alpha-D-mannosyl-1,6)-beta-D-mannosyl-1,4-N-acetyl-beta-D-glucosaminyl-R -> UDP + N-acetyl-beta-D-glucosaminyl-1,2-alpha-D-mannosyl-1,3-(N-acetyl-beta-D-glucosaminyl-1,2-alpha-D-mannosyl-1,6)-(N-acetyl-beta-D-glucosaminyl-1,4)-beta-D-mannosyl-1,4-N-acetyl-beta-D-glucosaminyl-R (R represents the remainder of the N-oligosaccharide core (+/-fucose), essential for biosynthesis of complex N-linked oligosaccharides) [Gallus gallus, Mus musculus, Homo sapiens, Rattus norvegicus]; UDP-N-acetyl-D-glucosamine + (N-acetyl-beta-D-glucosaminyl-1,2-alpha-D-mannosyl-1,3)-(N-acetyl-beta-D-glucosaminyl-1,2-alpha-D-mannosyl-1,6)-beta-D-mannosyl-1,4-N-acetyl-beta-D-glucosaminyl-R -> UDP + N-acetyl-beta-D-glucosaminyl-1,2-alpha-D-mannosyl-1,3-(N-acetyl-beta-D-glucosaminyl-1,2-alpha-D-mannosyl-1,6)-(N-acetyl-beta-D-glucosaminyl-1,4)-beta-D-mannosyl-1,4-N-acetyl-beta-D-glucosaminyl-R (numerous target proteins, multifacial glycosyltransferase) [Homo sapiens, Rattus norvegicus]; UDP-N-acetyl-D-glucosamine + E-cadherin -> UDP + E-cadherin with bisecting N-acetyl-D-glucosamine (recombinant enzyme expressed in murine lung melanoma cells) [Homo sapiens]
Substrates and products: UDP-N-acetyl-D-glucosamine + (N-acetyl-beta-D-glucosaminyl-1,2-alpha-D-mannosyl-1,3)-(N-acetyl-beta-D-glucosaminyl-1,2-alpha-D-mannosyl-1,6)-beta-D-mannosyl-1,4-N-acetyl-beta-D-glucosaminyl-R -> UDP + N-acetyl-beta-D-glucosaminyl-1,2-alpha-D-mannosyl-1,3-(N-acetyl-beta-D-glucosaminyl-1,2-alpha-D-mannosyl-1,6)-(N-acetyl-beta-D-glucosaminyl-1,4)-beta-D-mannosyl-1,4-N-acetyl-beta-D-glucosaminyl-R (product: incorporates a N-acetylglucosamine residue in beta-1,4-linkage to beta-linked mannosyl, i.e. bisecting N-acetylglucosamine) [Gallus gallus, Rattus norvegicus]; UDP-N-acetyl-D-glucosamine + (N-acetyl-beta-D-glucosaminyl-1,2-alpha-D-mannosyl-1,3)-(N-acetyl-beta-D-glucosaminyl-1,2-alpha-D-mannosyl-1,6)-beta-D-mannosyl-1,4-N-acetyl-beta-D-glucosaminyl-R -> UDP + N-acetyl-beta-D-glucosaminyl-1,2-alpha-D-mannosyl-1,3-(N-acetyl-beta-D-glucosaminyl-1,2-alpha-D-mannosyl-1,6)-(N-acetyl-beta-D-glucosaminyl-1,4)-beta-D-mannosyl-1,4-N-acetyl-beta-D-glucosaminyl-R (R represents the remainder of the N-oligosaccharide core, (+/-)-fucose, favourite substrate; product: incorporates a N-acetylglucosamine residue in beta-1,4-linkage to beta-linked mannosyl, i.e. bisecting N-acetylglucosamine) [Mus musculus, Homo sapiens, Rattus norvegicus]; UDP-N-acetyl-D-glucosamine + gamma-glutamyltranspeptidase -> UDP + gamma-glutamyltranspeptidase with bisecting N-acetyl-D-glucosamine [Rattus norvegicus]
Activators (+): forskolin (induction of the enzyme in hepatoma cells) [Homo sapiens]
Inhibitors (-): transgenic expression of the enzyme in hepatitis B virus infected cells suppress the virus expression, cell line HB611 [Homo sapiens]
Localisation: Golgi apparatus [Homo sapiens, Rattus norvegicus]; membrane [Gallus gallus, Homo sapiens, Rattus norvegicus]
Source tissue: brain [Mus musculus, Homo sapiens, Rattus norvegicus]; HB611 cell (hepatoblastoma cell line, derived from Huh6 by transfection of 3 copies of hepatitis B virus genome, decreased transcription level) [Homo sapiens]; hepatocyte (very low amount) [Homo sapiens, Rattus norvegicus]; hepatoma ascites cell (about 100fold increased activity compared to normal liver tissue) [Rattus norvegicus]; hepatoma cell [Homo sapiens]; hepatoma cell (low activity) [Mus musculus]; hepatoma cell (primary, about 100fold increased activity compared to normal liver tissue) [Rattus norvegicus]; kidney [Mus musculus, Homo sapiens, Rattus norvegicus]; leukemia cell [Homo sapiens]; liver [Gallus gallus]; liver (very low amount) [Homo sapiens, Rattus norvegicus]; liver (high levels in fetal liver, but not in adult liver) [Homo sapiens]; oviduct [Gallus gallus]
Cloning: construction of transgenic mice, disruption of certain functions of apolipoprotein B leading to generation of a aftty liver [Rattus norvegicus]; expression in erythroleukemia cell line K562, leading to increased resistance to lysis by natural killer cells and enhanced spleen colonization ability [Homo sapiens]; overexpression in murine lung melanoma cell line B16-hm, leading to suppression of the formation of beta-1,6-tri- and tetraantennary N-linked oligosaccharides by inhibiting the responsible enzymes, e.g. N-acetylglucosamine transferase V, EC 2.4.1.155, decrease of the metastatic potential of B16-hm melanoma in vivo, changed phenotype [Homo sapiens]; overexpression in rat pheochromocytoma cell line PC-12, glycoproteins contain elevated levels of bisecting GlcNAc, abolished cell differentiation [Rattus norvegicus]
Names used: GnT-III [Gallus gallus, Mus musculus, Homo sapiens, Rattus norvegicus]

Song, E.Y.; Kim, K.A.; Kim, Y.D.; Kwon, D.H.; Lee, H.S.; Kim, C.H.; Chung, T.W.; Byun, S.M. A simplified procedure for the purification of human N-acetylglucosaminyltransferase-III from human hepatocellular carcinoma tissues (2000), Biotechnol. Lett., 22, 201-204.
Organisms: Homo sapiens
Specific activity: 0.000000022 µmol/min/mg (hepatoma cells); 0.000012 µmol/min/mg (purified enzyme)
Source tissue: hepatoma cell
Subunits: dimer (1 * 63000 + 1 * 53000, SDS-PAGE)
Molecular weight: 53000 Da (1 * 63000 + 1 * 53000, SDS-PAGE); 63000 Da (1 * 63000 + 1 * 53000, SDS-PAGE); 110000 Da (about, PAGE)
Cloning: expression of mutant aglycosyl-enzyme, lacking the first 23 amino acid residues, in Escherichia coli
Purification: recombinant mutant enzyme from E. coli; wild-type, diethyl(2-hydroxypropyl)aminoethyl-Sepharose and immunoaffinity chromatography
Names used: GnT-III

Ikeda, Y.; Koyota, S.; Ihara, H.; Yamaguchi, Y.; Korekane, H.; Tsuda, T.; Sasai, K.; Taniguchi, N. Kinetic basis for the donor nucleotide-sugar specificity of beta1,4-N-acetylglucosaminyltransferase III (2000), J. Biochem., 128, 609-619.
Organisms: Rattus norvegicus
Substrates and products: UDP-galactose is no substrate; ADP-, CDP-, GDP-, and TDP-glucose are no donor substrates; UDP-D-glucose + (N-acetyl-beta-D-glucosaminyl-1,2-alpha-D-mannosyl-1,3)-(N-acetyl-beta-D-glucosaminyl-1,2-alpha-D-mannosyl-1,6)-beta-D-mannosyl-1,4-N-acetyl-beta-D-glucosaminyl-R -> UDP + N-acetyl-beta-D-glucosaminyl-1,2-alpha-D-mannosyl-1,3-(N-acetyl-beta-D-glucosaminyl-1,2-alpha-D-mannosyl-1,6)-(beta-D-glucosyl-1,4)-beta-D-mannosyl-1,4-N-acetyl-beta-D-glucosaminyl-R (pyridylaminated biantennary sugar chain); UDP-D-glucose + (N-acetyl-beta-D-glucosaminyl-1,2-alpha-D-mannosyl-1,3)-(N-acetyl-beta-D-glucosaminyl-1,2-alpha-D-mannosyl-1,6)-beta-D-mannosyl-1,4-N-acetyl-beta-D-glucosaminyl-R -> UDP + N-acetyl-beta-D-glucosaminyl-1,2-alpha-D-mannosyl-1,3-(N-acetyl-beta-D-glucosaminyl-1,2-alpha-D-mannosyl-1,6)-(beta-D-glucosyl-1,4)-beta-D-mannosyl-1,4-N-acetyl-beta-D-glucosaminyl-R (0.2% activity compared to donor substrate UDP-N-acetyl-D-glucosamine); UDP-N-acetyl-D-galactosamine + (N-acetyl-beta-D-glucosaminyl-1,2-alpha-D-mannosyl-1,3)-(N-acetyl-beta-D-glucosaminyl-1,2-alpha-D-mannosyl-1,6)-beta-D-mannosyl-1,4-N-acetyl-beta-D-glucosaminyl-R -> UDP + N-acetyl-beta-D-glucosaminyl-1,2-alpha-D-mannosyl-1,3-(N-acetyl-beta-D-glucosaminyl-1,2-alpha-D-mannosyl-1,6)-(N-acetyl-beta-D-galactosaminyl-1,4)-beta-D-mannosyl-1,4-N-acetyl-beta-D-glucosaminyl-R (pyridylaminated biantennary sugar chain); UDP-N-acetyl-D-galactosamine + (N-acetyl-beta-D-glucosaminyl-1,2-alpha-D-mannosyl-1,3)-(N-acetyl-beta-D-glucosaminyl-1,2-alpha-D-mannosyl-1,6)-beta-D-mannosyl-1,4-N-acetyl-beta-D-glucosaminyl-R -> UDP + N-acetyl-beta-D-glucosaminyl-1,2-alpha-D-mannosyl-1,3-(N-acetyl-beta-D-glucosaminyl-1,2-alpha-D-mannosyl-1,6)-(N-acetyl-beta-D-galactosaminyl-1,4)-beta-D-mannosyl-1,4-N-acetyl-beta-D-glucosaminyl-R (0.1% activity compared to donor substrate UDP-N-acetyl-D-glucosamine); UDP-N-acetyl-D-glucosamine + (N-acetyl-beta-D-glucosaminyl-1,2-alpha-D-mannosyl-1,3)-(N-acetyl-beta-D-glucosaminyl-1,2-alpha-D-mannosyl-1,6)-beta-D-mannosyl-1,4-N-acetyl-beta-D-glucosaminyl-R -> UDP + N-acetyl-beta-D-glucosaminyl-1,2-alpha-D-mannosyl-1,3-(N-acetyl-beta-D-glucosaminyl-1,2-alpha-D-mannosyl-1,6)-(N-acetyl-beta-D-glucosaminyl-1,4)-beta-D-mannosyl-1,4-N-acetyl-beta-D-glucosaminyl-R (pyridylaminated biantennary sugar chain); UDP-N-acetyl-D-glucosamine + pyridylaminated acceptor substrate -> ?
Inhibitors (-): ADP; ADP-glucose (competitive against UDP-N-acetyl-D-glucosamine); alpha-N-acetyl-D-glucosamine-1-phosphate; CDP; CDP-glucose (competitive against UDP-N-acetyl-D-glucosamine); GDP; GDP-glucose (competitive against UDP-N-acetyl-D-glucosamine); N-acetyl-D-glucosamine; TDP; TDP-glucose (competitive against UDP-N-acetyl-D-glucosamine); UDP
Ki: 0.75 mM for ADP-glucose (recombinant enzyme); 1 mM for GDP-glucose (recombinant enzyme); 3.9 mM for CDP-glucose (recombinant enzyme)
KM: 0.021 mM for pyridylaminated acceptor substrate (recombinant enzyme); 0.021 mM for pyridylaminated acceptor substrate (with UDP-GlcNAc as donor substrate); 0.023 mM for pyridylaminated acceptor substrate (recombinant enzyme); 0.023 mM for pyridylaminated acceptor substrate (with UDP-Glc as donor substrate); 0.024 mM for pyridylaminated acceptor substrate (recombinant enzyme); 0.024 mM for pyridylaminated acceptor substrate (with UDP-GalNAc as donor substrate); 0.42 mM for UDP-N-acetyl-D-glucosamine (recombinant enzyme); 1 mM for UDP-D-glucose (recombinant enzyme); 3.6 mM for UDP-N-acetyl-D-galactosamine (recombinant enzyme)
Specific activity: 0.02 µmol/min/mg (purified recombinant enzyme)
Subunits: x * 60000 + x * 50000, SDS-PAGE
Molecular weight: 50000 Da (x * 60000 + x * 50000, SDS-PAGE); 60000 Da (x * 60000 + x * 50000, SDS-PAGE)
Cloning: expression of soluble His-tagged protein in Spodoptera frugiperda Sf 21 insect cells via baculovirus infection, secretion into the medium
Purification: recombinant His-tagged protein from medium of Spodoptera frugiperda Sf 21 cell culture
Names used: beta1,4-N-acetylglucosaminyltransferase III; GnT-III